OptFlux repository model iLC915: Fatty ac
Organism: Komagataella phaffii GS115
1 reaction and 1 gene.

reaction | equation | compartment | EC | gene rule | PMID
r776: (7E,9E,11Z,14Z)-(5S,6S)-5,6-Epoxyicosa-7,9,11,14-tetraenoate hydrolase | Leukotriene A4_C20H30O3 + H2O_H2O -> Leukotriene B4_C20H32O4 | cytoplasm | - | PAS_chr2-1_0487 | -